PCMT1 (protein-L-isoaspartate (D-aspartate) O-methyltransferase)
Signalling relations curated in SPIKE. Organism: Homo sapiens.

Interacts with: PAK2 (Y2H) [PMID 17145710]; TIMP2 (Y2H) [PMID 17145710]; EPB41 (Y2H) [PMID 17145710]; TRAF6 (Y2H) [PMID 17145710]; GRB2 (Y2H) [PMID 17145710]; EIF1B (Y2H) [PMID 17145710, 17353931]; VHL (Y2H) [PMID 17145710, 17353931]; CD40 (Y2H) [PMID 17145710]; DEGS1 (Y2H) [PMID 17145710]; HLA-B (Y2H) [PMID 17145710]; MCC (Y2H) [PMID 17145710]; ATG5 (Y2H) [PMID 17145710]; CFTR (Y2H) [PMID 17145710]; CHD3 (IP) [PMID 16169070]; IKBKE (Y2H) [PMID 17145710]; GABARAPL2 (Y2H) [PMID 17145710]; RIPK2 (Y2H) [PMID 17145710]; TNIK (Y2H) [PMID 17145710]; APOA1 (IP) [PMID 16169070]